Mucor circinelloides to escape from macrophage fungistatic activity
Mucorales Species and Macrophages. Francisco E. Nicolás, et al. J Fungi (Basel). 2020 Jun;6(2):94. PMC7344864, F1

Mechanisms of Mucor circinelloides to escape from macrophage fungistatic activity. When M. circinelloides spores are phagocytized, a complex gene response is activated to survive macrophages attack that encompasses the differential expression of genes involved in defense mechanisms, extracellular structures, metabolism, and cell wall []. This response also up-regulates transcription factors atf1 and atf2 that regulate germination at low pH and other processes involved in the response to phagocytosis []. Calcineurin pathway is also activated and promotes phagosome maturation arrest []. The spore response to phagocytosis also comprises the activation of macrophage genes involved in apoptosis and proinflammatory response []. The NCRIP represses most of the genes of the phagocytosis-activated response in the absence of macrophages [], suggesting that some of the signals present in the phagosome repress this RNAi-related pathway to allow the activation of the spore response to phagocytosis. Green arrow, activation; red T, repression.

Text mining of the figure suggests these Homo sapiens genes: PPP3R2, PPP3CA, PPP3CB, PPP3CC, PPP3R1
